Pathway figure: Pleiotropic Role of Long Non-Coding RNAs in the Modulation of Wnt/Beta-Catenin and PI3K/Akt/mTOR Signaling Pathways in Esophageal Squamous Cell Carcinoma: Implication in Chemotherapeutic Drug Response
Paper: A Pleiotropic Role of Long Non-Coding RNAs in the Modulation of Wnt/β-Catenin and PI3K/Akt/mTOR Signaling Pathways in Esophageal Squamous Cell Carcinoma: Implication in Chemotherapeutic Drug Response. Uttam Sharma, et al. Curr Oncol. 2022 Apr;29(4):2326-2349. PMC9031703, F5
Candidate Homo sapiens genes, from OCR of the figure and alias matching: IRS1, PDK1, GSK3B, TSC2, TSC1, RHEB, MTOR, PTEN
Candidate Mus musculus genes, from OCR of the figure and alias matching: ras, Irs1, Pdk1, Tsc2, Tsc1, Rheb, Mtor, Pten

Caption: Mechanism of PI3K/Akt/mTOR pathway in cancer. The tyrosine kinase (RTK) receptor becomes activated by growth factors, hormones, and cytokines, which activates the p85 subunit, Ras and phosphatase and tensin homolog (PTEN). As a result, GSK-3β becomes inhibited, which further activates the mTORC1 complex and thus manifests the hallmarks of cancer. This illustration was created using resources available at www.biorender.com (accessed on 25 September 2021).
